6-amino-6-deoxyfutalosine deaminase
KEGG reaction R10695

## Equation
6-Amino-6-deoxyfutalosine + H2O <=> Futalosine + Ammonia

## Compounds
* H2O (C00001, H2O)
* Ammonia (C00014, NH3)
* Futalosine (C16999, C19H18N4O7)
* 6-Amino-6-deoxyfutalosine (C20773, C19H19N5O6)

## Substrate-product pairs
* Futalosine / 6-Amino-6-deoxyfutalosine (RC00477)

## Pathways
* Ubiquinone and other terpenoid-quinone biosynthesis (map00130)
* Metabolic pathways (map01100)
* Biosynthesis of secondary metabolites (map01110)
* Biosynthesis of cofactors (map01240)

## Modules
* Menaquinone biosynthesis, futalosine pathway (M00930)

## Enzymes
* aminodeoxyfutalosine deaminase (EC 3.5.4.40)

## Orthologs
* aminodeoxyfutalosine deaminase (add, K18286)
* aminodeoxyfutalosine deaminase (mqnX, K20810)

## Cross-references
* RHEA: 40078
